Salt sensing in mammalian cells.The SIK1 pathway is depicted with its presently known signaling components
SIK1/SOS2 networks: decoding sodium signals via calcium-responsive protein kinase pathways. Alejandro Mario Bertorello, et al. Pflugers Arch. 2009 Jul;458(3):613-619. PMC2691526, F4

Salt sensing in mammalian cells.The SIK1 pathway is depicted with its presently known signaling components. Increases in Na+ permeability (from basal = ~9 to ~14 mM, []) promote transient increases in intracellular Ca2+ via the Na+/Ca2+ exchanger. Sequential activation of calmodulin, calmodulin kinase 1 (CaMK1), and salt-inducible kinase 1 (SIK1) leads to phosphorylation of a phosphomethylesterase 1 (PME-1), promoting its dissociation from the protein phosphatase 2A (PP2A), which is then activated. Dephosphorylation of the Na+,K+-ATPase α-subunit (NK-inactive) triggers the increase in its catalytic activity (NK-active)

Text mining of the figure suggests these Homo sapiens genes: CAMK1, PPME1, CA2
